# Fur regulon

Organism: Ralstonia metallidurans CH34
Source: RegPrecise 3
Regulator type: Transcription factor
Regulation mode: repressor (activator)
Size: 37 genes in 18 operons
Method: comparative genomics reconstruction; positions are relative to the first gene's start codon

Regulated operons:
- Rmet_1104. Sites: TATGATAATGGTTTGCATT at -317 (score 4.7); AATACTAATCATTTGCATT at -99 (score 4.8). Genes: Rmet_1104: TonB-dependent siderophore transporter.
- pbrT. Site: AATTACAATCATTCGCATT at -56 (score 4.4). Genes: pbrT (pMOL30_093): iron permease FTR1.
- Rmet_5373-Rmet_5374-hmuS-hmuT-hmuU-hmuV. Site: AATACGAATCGTTATCATT at -66 (score 5.1). Genes: Rmet_5373: TonB-dependent outer-membrane hemin transporter; Rmet_5374: hypothetical protein; hmuS (Rmet_5375): hemin transport protein HmuS; putative Hemin-degrading; hmuT (Rmet_5376): hemin-binding periplasmic protein HmuT; hmuU (Rmet_5377): hemin ABC-transport system permease; hmuV (Rmet_5378): hemin importer ATP-binding subunit.
- Rmet_1819. Site: AATACGAATTGTTCGTATT at -54 (score 4.6). Genes: Rmet_1819: Putative TonB-dependent siderophore transporter.
- Rmet_1105-Rmet_1106-Rmet_1107-Rmet_1108. Site: AATGCAAATGATTAGTATT at -167 (score 4.8). Genes: Rmet_1105: putative component of iron permease; Rmet_1106: Uncharacterized iron-regulated membrane protein, DUF337 family; Rmet_1107: putative iron uptake protein; Rmet_1108: putative TonB-dependent siderophore transporter.
- Rmet_1367. Site: AATACGAATCATTATTATT at -78 (score 5.3). Genes: Rmet_1367: putative transmembrane lipoprotein.
- pbrT. Sites: AAATAGAATTACAATCATT at -62 (score 4.2); AATTACAATCATTCGCATT at -56 (score 4.4). Genes: pbrT (Rmet_5945): iron permease FTR1.
- fecA1. Site: AATGCGAACCATTCGCATT at -66 (score 4.7). Genes: fecA1 (Rmet_5806): TonB-dependent outer membrane transporter for Fe(III)-dicitrate.
- fecA2. Site: ATTGCAAATCATTCCTATT at -107 (score 4.6). Genes: fecA2 (Rmet_5807): TonB-dependent outer membrane transporter for Fe(III)-dicitrate.
- Rmet_0837-Rmet_0838-Rmet_0839. Site: AATGCGAATAATTTACATT at -302 (score 4.7). Genes: Rmet_0837: TonB-dependent siderophore receptor; Rmet_0838: 2OG-Fe(II) oxygenase; Rmet_0839: FMN-dependent alpha-hydroxy acid dehydrogenase.
- Rmet_3077-Rmet_3078. Site: AACGCGAATCGTTCGCATT at -42 (score 4.2). Genes: Rmet_3077: putative TonB-dependent siderophore transporter; Rmet_3078: 2OG-Fe(II) oxygenase.
- Rmet_0247-Rmet_0248. Site: AATGGGAATTGTTATCATT at -91 (score 5.2). Genes: Rmet_0247: Bacterioferritin-associated ferredoxin; Rmet_0248: Bacterioferritin.
- Rmet_1120-Rmet_1119-Rmet_1118. Site: AATGATAATAGGTCGCATT at -56 (score 4.6). Genes: Rmet_1120: Probable RNA polymerase sigma factor FecI; Rmet_1119: putative regulator of siderophore uptake FecR; Rmet_1118: putative iron-regulated TonB-dependent siderophore transporter.
- Rmet_1366-Rmet_1365. Site: AATACGAATCATTATTATT at -347 (score 5.3). Genes: Rmet_1366: putative transmembrane lipoprotein; Rmet_1365: Uncharacterized iron-regulated membrane protein, DUF337 family.
- Rmet_2280. Site: AATGATAACAATTCTCATT at -73 (score 5.6). Genes: Rmet_2280: hemin uptake protein.
- Rmet_0720. Site: ATTGATACTCATTATCATT at -120 (score 5). Genes: Rmet_0720: putative exported protein.
- Rmet_2277-Rmet_2278-Rmet_2279. Site: AATAAGAATCATTATCGTT at -208 (score 5.3). Genes: Rmet_2277: Component of outer membrane metal uptake system, TonB family; Rmet_2278: Component of outer membrane metal uptake system, ExbB family; Rmet_2279: Component of outer membrane metal uptake system, ExbD family.
- feoA-feoB-Rmet_5889. Site: ATCGAGAACGATTTCTATT at -82 (score 4.2). Genes: feoA (Rmet_5891): Ferrous iron transport protein A; feoB (Rmet_5890): Ferrous iron transport protein B; Rmet_5889: putative transmembrane protein involved in ferrous iron transport.

Biological process: Iron homeostasis
Effector: Iron ion, (Fe2+)
Regulator family: FUR
Regulator locus tag: Rmet_5746, Rmet_2976
Regulog: Fur - Ralstonia
